# ACO1
Type: protein
Organism: Homo sapiens
Identifier: P21399
Protein name: Cytoplasmic aconitate hydratase

Targets:
- ACO1 up-regulates the quantity of D-threo-isocitrate(3-) (small molecule) by chemical modification. PMID 24068518
- ACO1 down-regulates the quantity of citrate(3-) (small molecule) by chemical modification. PMID 24068518